# 1,2-diacyl-sn-glycero-3-phospho-1D-myo-inositol-3,5-bisphosphate

SwissLipids class SLM:000000345.
Abbreviation: PIP2[3,5]
Synonyms: 1-phosphatidyl-1D-myo-inositol-3,5-bisphosphate
Parent class: Phosphatidylinositol bisphosphate
Formula: C11H14O19P3R2
SMILES: [H][C@@](COC([*])=O)(COP([O-])(=O)O[C@H]1[C@H](O)[C@@H](OP([O-])([O-])=O)[C@H](O)[C@@H](OP([O-])([O-])=O)[C@H]1O)OC([*])=O
ChEBI: CHEBI:57923
Lipid structures in the class: 7056
PMIDs: 15707893, 19651769, 20164195, 21624956